Type: protein
Organism: Homo sapiens

Curated causal relations that act on it:
1. Ub:E2 (complex: E2 conjugating enzyme, Ubiquitin) up-regulates the activity of [this protein] by ubiquitination.
  Evidence (PMID 34199813; Homo sapiens): The ubiquitination process is mediated sequentially by three classes of enzymes consisting of a Ub-activating enzyme E1, a Ub-conjugating enzyme E2, and a Ub ligase E3. Ub is first activated by E1 in an adenosine 5′-triphosphate (ATP)-dependent manner t

Regulated entity: RNF38
Identifier: Q9H0F5
Protein name: E3 ubiquitin-protein ligase RNF38